Enzyme: aspartate---tRNAAsn ligase
EC 6.1.1.23
Class: Ligases > Forming carbon-oxygen bonds > Ligases forming aminoacyl-tRNA and related compounds
Systematic name: L-aspartate:tRNAAsx ligase (AMP-forming)
Also called: nondiscriminating aspartyl-tRNA synthetase

## Reaction
  ATP + L-aspartate + tRNAAsx = AMP + diphosphate + L-aspartyl-tRNAAsx

## Reactions in KEGG
  tRNA(Asp) + L-Aspartate + ATP <=> L-Aspartyl-tRNA(Asp) + Diphosphate + AMP (R05577)
  ATP + L-Aspartate + tRNA(Asn) <=> AMP + Diphosphate + L-Aspartyl-tRNA(Asn) (R03647)

## Substrates
  ATP; L-aspartate; tRNAAsx

## Products
  AMP; diphosphate; L-aspartyl-tRNAAsx

## Pathways
  Aminoacyl-tRNA biosynthesis (map00970)

## Comment
  When this enzyme acts on tRNAAsp, it catalyses the same reaction as EC 6.1.1.12, aspartate---tRNA ligase. It has, however, diminished discrimination, so that it can also form aspartyl-tRNAAsn. This relaxation of specificity has been found to result from the absence of a loop in the tRNA that specifically recognizes the third position of the anticodon [1]. This accounts for the ability of this enzyme in, for example, Thermus thermophilus, to recognize both tRNAAsp (GUC anticodon) and tRNAAsn (GUU anticodon). The aspartyl-tRNAAsn is not used in protein synthesis until it is converted by EC 6.3.5.6, asparaginyl-tRNA synthase (glutamine-hydrolysing), into asparaginyl-tRNAAsn.

## Orthologs
  nondiscriminating aspartyl-tRNA synthetase (aspC, aspS, K09759)

## History
  EC 6.1.1.23 created 2002

## References
  Ibba M and Soll D. Aminoacyl-tRNA synthesis. Annu Rev Biochem 69:617-50 (2000) PMID:10966471
  Schmitt E et al. Crystal structure of aspartyl-tRNA synthetase from Pyrococcus kodakaraensis KOD: archaeon specificity and catalytic mechanism of adenylate formation. EMBO J 17:5227-37 (1998) PMID:9724658
  Becker HD and Kern D. Thermus thermophilus: a link in evolution of the tRNA-dependent amino acid amidation pathways. Proc Natl Acad Sci U S A 95:12832-7 (1998) PMID:9789000
